CBR1 (Homo sapiens): relations recorded in HumanCyc
These relations were computed from reaction records, so a cited paper may support only one of the underlying steps.

CBR1 controls consumption of secondary alcohol.
CBR1 controls production of ketone.